3-(carbamoylamino)-5-(3-fluorophenyl)-N-(3-piperidyl)thiophene-2-carboxamide
Mus musculus, Comparative Toxicogenomics Database, MeSH C532363

3-(carbamoylamino)-5-(3-fluorophenyl)-N-(3-piperidyl)thiophene-2-carboxamide results in decreased expression of protein:
- Sirt3 (PMID 37798514)

Interactions in context:
- [3-(carbamoylamino)-5-(3-fluorophenyl)-N-(3-piperidyl)thiophene-2-carboxamide co-treated with Gemcitabine] results in decreased expression of SIRT3 protein (PMID 37798514)

Effects on cell and tissue processes:
- 3-(carbamoylamino)-5-(3-fluorophenyl)-N-(3-piperidyl)thiophene-2-carboxamide results in increased positive regulation of cell death, in Epithelial Cells, Cell Line, Tumor (PMID 25125259)
- [3-(carbamoylamino)-5-(3-fluorophenyl)-N-(3-piperidyl)thiophene-2-carboxamide co-treated with Gemcitabine] results in increased positive regulation of reactive oxygen species biosynthetic process, in Myocytes, Cardiac (PMID 37798514)
- 3-(carbamoylamino)-5-(3-fluorophenyl)-N-(3-piperidyl)thiophene-2-carboxamide results in increased positive regulation of reactive oxygen species biosynthetic process, in Myocytes, Cardiac (PMID 37798514)
- [3-(carbamoylamino)-5-(3-fluorophenyl)-N-(3-piperidyl)thiophene-2-carboxamide co-treated with Gemcitabine] results in increased regulation of aerobic respiration, in Myocytes, Cardiac (PMID 37798514)
- 3-(carbamoylamino)-5-(3-fluorophenyl)-N-(3-piperidyl)thiophene-2-carboxamide results in increased regulation of aerobic respiration, in Myocytes, Cardiac (PMID 37798514)
